ARP3 (SGD:S000003826)
Organism: Saccharomyces cerevisiae S288C
Type: Gene Ontology causal activity model

Annotated activities:
- ARP3 has ATP binding [direct assay: PMID 15657399]
- ARP3 acts in Arp2/3 complex-mediated actin nucleation [mutant phenotype: PMID 16862144]
- ARP3 acts in actin cortical patch organization [mutant phenotype: PMID 15534003]
Other statements:
- ARP3 (located in actin cortical patch) [direct assay: PMID 9210376]
- ARP3 (located in plasma membrane) [high throughput direct assay: PMID 16622836]
- ARP3 (part of Arp2/3 protein complex) [direct assay: PMID 10377407]